EC 3.5.1.85: (S)-N-acetyl-1-phenylethylamine hydrolase (BRENDA)
Reaction: N-acetylphenylethylamine + H2O = Phenylethylamine + acetate
Class: Hydrolases > Acting on carbon-nitrogen bonds, other than peptide bonds > In linear amides
Synonyms: (S)-N-acetyl-1-phenylethylamine amidohydrolase, (S)-specific N-acetyl-1-phenylethylamine amidohydrolase, (S)-specific acylase, hydrolase, (S)-N-acetyl-1-phenylethylamine

Protein in Rhodococcus equi: studied in [Brunella 1997]
Reaction and mechanism in Rhodococcus equi: N-acetylphenylethylamine + H2O = phenylethylamine + acetate (induction of (S)-N-acetyl-1-phenylethylamine hydrolase) [Brunella 1997]
Substrates and products in Rhodococcus equi: (S)-N-acetyl-1-phenylethylamine + H2O -> (S)-1-phenylethylamine + acetate (high enantioselectivity, enantioselectivity of enzyme is 350 for (S)-N-acetyl-1-phenylethylamine; product: enantiomerically pure (S)-1-phenylethylamine) [Brunella 1997]; (S)-N-acetyl-1-phenylethylamine + H2O -> (S)-1-phenylethylamine + acetate (substrate and inducer of enzyme; product: enantiomerically pure (S)-1-phenylethylamine) [Brunella 1997]; enzyme is highly enantioselective [Brunella 1997]; some related N-acetylated compounds are hydrolysed with variable enantiomeric selectivities [Brunella 1997]; substrate specificity and enantioselectivity [Brunella 1997]
Metals and ions in Rhodococcus equi: metal cations not required [Brunella 1997]
Activators (+) in Rhodococcus equi: (S)-N-acetyl-1-phenylethylamine (activation and induction, addition of more than 3 g/l (S)-N-acetyl-1-phenylethylamine to medium affects growth and acylase production negatively) [Brunella 1997]
Inhibitors (-) in Rhodococcus equi: Ba2+ (1 mM: 5% inhibition) [Brunella 1997]; Ca2+ (1 mM: 10% inhibition) [Brunella 1997]; Cd2+ (1 mM: 15% inhibition) [Brunella 1997]; Co2+ (1 mM: 31% inhibition) [Brunella 1997]; Cu2+ (1 mM: 12% inhibition) [Brunella 1997]; Mg2+ (1 mM: 10% inhibition) [Brunella 1997]; Mn2+ (1 mM: 13% inhibition) [Brunella 1997]; no inhibition by 10 mM chelating agents: EDTA, citrate and 10 mM thiol-reducing agents: dithiothreitol, mercaptoethanol, reduced glutathione; no inhibition by 1 mM Fe3+ [Brunella 1997]; Ni2+ (1 mM: 60% inhibition) [Brunella 1997]; Pb2+ (1 mM: 5% inhibition) [Brunella 1997]; phenylmethylsulfonyl fluoride (strong inhibition, 0.1 mM: 95% inhibition, 0.01 mM: 84% inhibition) [Brunella 1997]; V3+ (1 mM: 11% inhibition) [Brunella 1997]; Zn2+ (1 mM: 32% inhibition) [Brunella 1997]
KM in Rhodococcus equi: 0.6 mM for (S)-N-acetyl-1-phenylethylamine [Brunella 1997]
Specific activity in Rhodococcus equi: 0.87 µmol/min/mg [Brunella 1997]
Subunits in Rhodococcus equi: dimer (2 * 50000, two identical subunits, SDS-PAGE) [Brunella 1997]
Molecular weight in Rhodococcus equi: 50000 Da (2 * 50000, two identical subunits, SDS-PAGE) [Brunella 1997]; 94000 Da (gel filtration) [Brunella 1997]
pH optimum in Rhodococcus equi: pI at pH 3.5 [Brunella 1997]; 6.5-7 (broad pH optimum) [Brunella 1997]; 7 (assay at) [Brunella 1997]
pH range in Rhodococcus equi: 5.5-9 (activity between) [Brunella 1997]; 6-8.5 (broad activity optimum between, activity lost rather quickly below pH 6.0 and above pH 8.5 with the decay being steeper on the acidic side of optimum curve) [Brunella 1997]
Temperature optimum in Rhodococcus equi: 30 °C (assay at) [Brunella 1997]
pH stability in Rhodococcus equi: 6-8.5 (stable between, activity lost rather quickly below pH 6.0 and above pH 8.5 with the decay being steeper on the acidic side of optimum curve) [Brunella 1997]; 7 (at pH 7.0, 30°C, half-life of around 350 days) [Brunella 1997]
Thermal stability in Rhodococcus equi: 30 °C (at 30°C, pH 7.0, half-life of around 350 days. 30°C for 34 days: 94% of activity retained) [Brunella 1997]; 44 °C (half-life: 10 min) [Brunella 1997]
Application in Rhodococcus equi: synthesis (economic synthesis of enantiomerically pure (S)-1-phenylethylamine. Enantiomerically pure chiral amines, (S)-enantiomer of 1-phenylethylamine is an example of such compound of high interest, a field of high interest for pharmaceutical industry) [Brunella 1997]

Protein in Rhodococcus equi Ac6 / DSM 10278: studied in [Brunella 1997]
Substrates and products in Rhodococcus equi Ac6 / DSM 10278: (S)-N-acetyl-1-phenylethylamine + H2O -> (S)-1-phenylethylamine + acetate (high enantioselectivity, enantioselectivity of enzyme is 350 for (S)-N-acetyl-1-phenylethylamine; product: enantiomerically pure (S)-1-phenylethylamine) [Brunella 1997]; (S)-N-acetyl-1-phenylethylamine + H2O -> (S)-1-phenylethylamine + acetate (substrate and inducer of enzyme; product: enantiomerically pure (S)-1-phenylethylamine) [Brunella 1997]; enzyme is highly enantioselective [Brunella 1997]; some related N-acetylated compounds are hydrolysed with variable enantiomeric selectivities [Brunella 1997]; substrate specificity and enantioselectivity [Brunella 1997]

References:
[Brunella 1997] Brunella, A.; Graf, M.; Kittelmann, M.; Laumen, K.; Ghisalba, O. Production, purification, and characterization of a highly enantioselective (S)-N-acetyl-1-phenylethylamine amidohydrolase from Rhodococcus equi Ac6 (1997), Appl. Microbiol. Biotechnol., 47, 515-520.